Organism: Homo sapiens

Ligands in cell-cell communication lists:
1. CD3D (T-cell surface glycoprotein CD3 delta chain): listed by Cellinker (via LIANA)
2. CDHR5 (Cadherin-related family member 5): listed by NicheNet v1; predicted

Receptor: CDHR2
Protein name: Cadherin-related family member 2